(9Z,12Z,15Z,18Z,21Z)-Tetracosapentaenoyl-CoA
KEGG compound C16167

Properties
  Formula: C45H72N7O17P3S
  Exact mass: 1107.3918
  Mol weight: 1108.08

Reactions
  (9Z,12Z,15Z,18Z,21Z)-Tetracosapentaenoyl-CoA + 2 Ferrocytochrome b5 + Oxygen + 2 H+ <=> (6Z,9Z,12Z,15Z,18Z,21Z)-Tetracosahexaenoyl-CoA + 2 Ferricytochrome b5 + 2 H2O (R11110, EC 1.14.19.3)

Pathways
  Biosynthesis of unsaturated fatty acids (map01040)
  Fatty acid metabolism (map01212)

Classification
  Lipids > FA  Fatty acyls > FA07 Fatty esters > FA0705 Fatty acyl CoAs

Cross-references
  PubChem: 47205477
  ChEBI: 80359
  J-GLOBAL: J2.798.490H
